PRR14: innate immunity interactions
Curated in InnateDB. Organism: Homo sapiens.

APP physically associates with PRR14 (physical association). protein array, PMID 21832049